fomt (ZFIN:ZDB-GENE-150701-10)
GO-CAM causal activity model. Organism: Danio rerio.

Annotated activities:
- ZDB-GENE-150701-10 acts causally upstream of or within habituation [mutant phenotype: PMID 25754827]